Aminobenzoate degradation in Corynebacterium striatum
Subsystem of iCstr1054FB23 (BioModels MODEL2304270001), a genome-scale metabolic model of Corynebacterium striatum. It holds 3 reactions and 3 genes.

reaction | equation | compartment | EC | gene rule | PMID
ECOAH1: 3-hydroxyacyl-CoA dehydratase (3-hydroxybutanoyl-CoA) | (S)-3-Hydroxybutanoyl-CoA <-> Crotonoyl-CoA + H2O | default | 4.2.1.150, 4.2.1.17, 4.2.1.55 | I6I11_08685 or I6I11_08695 or I6I11_00350 | -
VNDH: VanillinNAD oxidoreductase | H2O + NAD+ + Vanillin -> 2 H+ + NADH + Vanillate | default | 1.2.1.67 | - | -
VNTDM: Vanillateoxygen oxidoreductase  demethylating | H+ + NADH + O2 + Vanillate -> 3,4-Dihydroxybenzoate + Formaldehyde + H2O + NAD+ | default | 1.14.13.82 | - | -

Genes: I6I11_08685, I6I11_08695, I6I11_00350